SLH1 (SGD:S000003503)
GO-CAM causal activity model. Organism: Saccharomyces cerevisiae S288C.

Annotated activities:
- SLH1 has RNA helicase activity [PMID 9133744]
- SLH1 has mRNA binding [PMID 23222640]
- SLH1 acts in regulation of translation [PMID 10922069]
- SLH1 acts in cytoplasmic translation [PMID 21076151]
Other statements:
- SLH1 (located in cytoplasm) [PMID 14562095]
- SLH1 (located in cytoplasmic stress granule) [PMID 26777405]